Reaction: ATP + 1-Phosphatidyl-D-myo-inositol <-> ADP + 1-Phosphatidyl-1D-myo-inositol 4-phosphate (SABIO-RK)
Pathways: Inositol phosphate metabolism; Metabolic pathways; Phosphatidylinositol signaling system
KEGG Reaction: R03361
MetaNetX Reaction: MNXR146069
Rhea Reaction: 19879

Homo sapiens: 1-phosphatidylinositol 4-kinase (EC 2.7.1.67).
  - 1-Phosphatidyl-D-myo-inositol + ATP => 1-Phosphatidyl-1D-myo-inositol 4-phosphate + ADP; recombinant; pH 7.5, 25 °C; Km(ATP) 0.0003 M, concentration(1-Phosphatidyl-D-myo-inositol) 0.83 mg/ml, concentration(ATP) 5e-05 to 0.001 M
Homo sapiens: 1-phosphatidylinositol 4-kinase (EC 2.7.1.67), PI4KA (P42356). Source: Identification and characterization of differentially active pools of type IIalpha phosphatidylinositol 4-kinase activity in unstimulated A431 cells (PMID 12954081).
  - 1-Phosphatidyl-D-myo-inositol + ATP => 1-Phosphatidyl-1D-myo-inositol 4-phosphate + ADP; tissue A431 cell; rate law Michaelis-Menten; pH 7.4, 37 °C; Km(1-Phosphatidyl-D-myo-inositol) 1.98e-05 ± 7.1e-06 M, concentration(1-Phosphatidyl-D-myo-inositol) 0 to 0.00025 M, concentration(ATP) 0.0001 M, Vmax 6.5e-18 ± 3.333e-19 mol/s
  - ATP + 1-Phosphatidyl-D-myo-inositol => ADP + 1-Phosphatidyl-1D-myo-inositol 4-phosphate; tissue A431 cell; rate law Michaelis-Menten; pH 7.4, 37 °C; Vmax 1.833e-18 ± 5e-19 mol/s, concentration(1-Phosphatidyl-D-myo-inositol) 0 to 0.00025 M, concentration(ATP) 0.0001 M, Km(1-Phosphatidyl-D-myo-inositol) 8.19e-05 ± 1.76e-05 M
Rattus norvegicus: 1-phosphatidylinositol 4-kinase (EC 2.7.1.67). Source: Phosphorylation of phosphatidylinositol in rat liver Golgi (PMID 6863275).
  - ATP + 1-Phosphatidyl-D-myo-inositol => ADP + 1-Phosphatidyl-1D-myo-inositol 4-phosphate; tissue liver; cofactor Mg2+; rate law Michaelis-Menten; pH 7.5, 25 °C; concentration(ATP) 0 to 0.001 M, Km(ATP) 9e-05 M, concentration(unknown compound) 0.5 mg/ml, concentration(Mg2+) 0.01 M
  - ATP + 1-Phosphatidyl-D-myo-inositol => ADP + 1-Phosphatidyl-1D-myo-inositol 4-phosphate; tissue liver; cofactor Mg2+; pH 7.5, 25 °C; concentration(ATP) 0.01 M, concentration(unknown compound) 0.5 mg/ml, Km(Mg2+) 0.0026 M, concentration(Mg2+) 0 to 0.01 M